Organism: Mus musculus
Source: CORUM 5.0

Subunits:
1. Pik3cg
2. Pik3r6

Complex: Pik3r6-Pik3cg complex